MNXR164448: apolipoprotein N-acyltransferase

Reaction: a 2-acyl-sn-glycero-3-phosphoethanolamine + an N-acyl-(S-diacyl-sn-glyceryl)-L-cysteinyl-[lipoprotein] = an (S-diacyl-sn-glyceryl)-L-cysteinyl-[apolipoprotein] + a phosphatidylethanolamine
Not balanced or not checked.
Compounds:
- a 2-acyl-sn-glycero-3-phosphoethanolamine (MNXM101606; chebi:65213), C6H13NO7P*, charge 0, SMILES [*]C(=O)O[C@H](CO)COP(=O)([O-])OCC[NH3+]
- an N-acyl-(S-diacyl-sn-glyceryl)-L-cysteinyl-[lipoprotein] (MNXM166796; metacycM:a-mature-triacylated-lipoprotein), C9H9NO6S*4, charge 0, SMILES [*]C(=O)N[C@@H](CSC[C@@H](COC([*])=O)OC([*])=O)C([*])=O
- an (S-diacyl-sn-glyceryl)-L-cysteinyl-[apolipoprotein] (MNXM731652; metacycM:Diacylglycerol-Prolipoproteins), C8H11NO5S*3, charge 1, SMILES [*]C(=O)OC[C@H](CSC[C@H]([NH3+])C([*])=O)OC([*])=O
- a phosphatidylethanolamine (MNXM734020; metacycM:L-1-PHOSPHATIDYL-ETHANOLAMINE), C7H12NO8P*2, charge 0, SMILES [*]C(=O)OC[C@H](COP(=O)([O-])OCC[NH3+])OC([*])=O
EC numbers: 2.3.1.269 (apolipoprotein N-acyltransferase)

The same reaction in each source database:
- MetaCyc RXN-19774: an (S-diacyl-sn-glyceryl)-L-cysteinyl-[apolipoprotein] + a phosphatidylethanolamine => an N-acyl-(S-diacyl-sn-glyceryl)-L-cysteinyl-[lipoprotein] + a 1-lysophosphatidylethanolamine + H+
